NTP:deoxycitidine 5'-phosphotransferase
KEGG reaction R02321

Equation:
Nucleoside triphosphate + Deoxycytidine <=> NDP + dCMP

Compounds:
- Nucleoside triphosphate (C00201, C5H12O13P3R)
- dCMP (C00239, C9H14N3O7P)
- NDP (C00454, C5H11O10P2R)
- Deoxycytidine (C00881, C9H13N3O4)

Substrate-product pairs:
- Nucleoside triphosphate / NDP (RC00002)
- dCMP / Deoxycytidine (RC00017)

Enzymes:
- deoxycytidine kinase (EC 2.7.1.74)

Comment:
- general reaction

Cross-references:
- RHEA: 20064
